Mechansistic figure illustrating the crosstalk between TGFB/Smad, Wnt/Beta-catenin, NFKB, and PPARG signaling, and the modulating effects of PZQ
Praziquantel ameliorates leflunomide-induced nephrotoxicity in mice: a novel therapeutic approach targeting TGF-β/Smad/Wnt/β-catenin/NF-κB/PPAR-γ signaling and Nrf-2. Weam A. Elkady, et al. Naunyn Schmiedebergs Arch Pharmacol. 2026 Jan 10;399(6). PMC13086702, F8

The mechansistic figure illustrating the crosstalk between TGF-β/Smad, Wnt/β-catenin, NF-κB, and PPAR-γ signaling, and the modulating effects of PZQ. (1) indicates that LF increases oxidative stress, leading to overexpression of TGF-β, which activates the TGF-β/Smad signaling pathway. (2) shows that upon TGF-β binding to TβR2, TβR1 is recruited, resulting in Smad2/3 activation. The Smad2/3 complex is associated with Smad4 and translocates to the nucleus to initiate transcription of target genes. (3) illustrates Smad3 interaction with the E3 ubiquitin ligase β-TrCP, inhibiting β-catenin ubiquitination and thereby enhancing Wnt/β-catenin signaling, demonstrating the crosstalk between TGF-β/Smad and Wnt/β-catenin pathways. (4) shows the positive regulation of β-catenin to NF-κB. (5) shows nuclear translocation of β-catenin, which binds to TCF/LEF transcription factors, suppressing PPAR-γ expression. (6) indicates that activation of TGF-β/Smad and Wnt/β-catenin signaling, along with PPAR-γ inhibition, exacerbates oxidative stress and inflammation, further amplifying TGF-β signaling and pathway crosstalk. (7) highlights PZQ-mediated activation of Smad7, which inhibits Smad2/3 phosphorylation, thereby attenuating TGF-β/Smad signaling and its associated crosstalk

Automatic matches of the figure's words to Homo sapiens gene names (unchecked): SMAD7, WNT3A, CTNNB1, TG
Automatic matches of the figure's words to Mus musculus gene names (unchecked): Smad7, Smad2, Smad3, Smad4, Wnt3a, Ctnnb1, Tg, Myc
